Cisplatin
Cavia porcellus, Comparative Toxicogenomics Database, MeSH D002945

Cisplatin results in increased activity of protein:
- CASP3 (PMID 20396870)
- TRPA1 (PMID 21481532)

Cisplatin results in increased secretion of protein:
- CALCA (PMID 21481532)
